An enzyme

## Reaction
  S-adenosyl-L-methionine + protein L-glutamate = S-adenosyl-L-homocysteine + protein L-glutamate methyl ester

## Reactions in KEGG
  S-Adenosyl-L-methionine + Protein glutamate <=> S-Adenosyl-L-homocysteine + Protein glutamate methyl ester (R02623)

## Substrates
  S-adenosyl-L-methionine; protein L-glutamate

## Products
  S-adenosyl-L-homocysteine; protein L-glutamate methyl ester

This enzyme is protein-glutamate O-methyltransferase.
EC 2.1.1.80
Class: Transferases > Transferring one-carbon groups > Methyltransferases
Systematic name: S-adenosyl-L-methionine:protein-L-glutamate O-methyltransferase
Also called: methyl-accepting chemotaxis protein O-methyltransferase; S-adenosylmethionine-glutamyl methyltransferase; methyl-accepting chemotaxis protein methyltransferase II; S-adenosylmethionine:protein-carboxyl O-methyltransferase; protein methylase II; MCP methyltransferase I; MCP methyltransferase II; protein O-methyltransferase; protein(aspartate)methyltransferase; protein(carboxyl)methyltransferase; protein carboxyl-methylase; protein carboxyl-O-methyltransferase; protein carboxylmethyltransferase II; protein carboxymethylase; protein carboxymethyltransferase; protein methyltransferase II

## Comment
  Forms ester groups with L-glutamate residues in a number of membrane proteins.

## Orthologs
  chemotaxis protein methyltransferase CheR (cheR, K00575): E. coli cheR
  two-component system, chemotaxis family, CheB/CheR fusion protein (cheBR, K13924)

## History
  EC 2.1.1.80 created 1989 (EC 2.1.1.24 created 1972, modified 1983, modified 1989, part incorporated 1992)

## References
  Burgess-Cassler A et al. Purification and characterization of Bacillus subtilis methyl-accepting chemotaxis protein methyltransferase II. J Biol Chem 257:8412-7 (1982) PMID:6806296
  Kleene SJ et al. Isolation of glutamic acid methyl ester from an Escherichia coli membrane protein involved in chemotaxis. J Biol Chem 252:3214-8 (1977) PMID:16888
  Simms SA et al. Purification and characterization of the S-adenosylmethionine:glutamyl methyltransferase that modifies membrane chemoreceptor proteins in bacteria. J Biol Chem 262:8537-43 (1987) PMID:3298235
  Springer WR and Koshland DE Jr. Identification of a protein methyltransferase as the cheR gene product in the bacterial sensing system. Proc Natl Acad Sci U S A 74:533-7 (1977) PMID:322131
